MNXR102214: 4-oxo-retonoic acid demand

Reaction: all-trans-4-oxoretinoate [side 1] = all-trans-4-oxoretinoate [side 2]
Mass and charge balanced. Transport between compartments.
Compounds:
- all-trans-4-oxoretinoate (MNXM6902; chebi:134186), C20H25O3, charge -1, SMILES CC1=C(/C=C/C(C)=C/C=C/C(C)=C/C(=O)[O-])C(C)(C)CCC1=O

The same reaction in each source database:
- BiGG DM_oretn_n (4-oxo-retonoic acid demand): 4-oxo-retonoic acid [model boundary] = 4-oxo-retonoic acid [nucleus]
- BiGG ORETNtn (4-oxo-retinoic acid transport, Nuclear): 4-oxo-retonoic acid [nucleus] = 4-oxo-retonoic acid [cytosol]
- VMH ORETNtn: 4-oxo-retinoic acid [cytosol] => 4-oxo-retinoic acid [nucleus]
